Schematic representations of DLGAP1-AS1/miR-203a-3p/THBS2 ceRNA pathway and its potential roles in the progression of GC
Identification of a competing endogenous RNA axis related to gastric cancer. Fuqiang Zu, et al. Aging (Albany NY). 2020 Oct 31;12(20):20540-20560. PMC7655175, Figure 6

Text mining of the figure suggests these Homo sapiens genes: THBS2
